# Dasabuvir, ombitasvir, paritaprevir and ritonavir
KEGG drug D10582
Also called: Viekira pak (TN)

Properties:
Component: (Dasabuvir sodium hydrate | Dasabuvir), (Ombitasvir hydrate | Ombitasvir), (Paritaprevir hydrate | Paritaprevir), Ritonavir

Efficacy:
Antiviral

Diseases:
Chronic hepatitis C virus infection

Targets:
HCV NS3/4A protease
HCV NS5A
HCV NS5B
RNA-directed DNA polymerase

Pathways of the targets:
Viral genome structure (ko03230)
Viral replication (ko03240)
Hepatitis C (ko05160)

Metabolism:
Enzyme: CYP3A, CYP2C8
Transporter: SLCO1B1, SLCO1B3, ABCB1, ABCG2

Interactions:
CYP inhibition: CYP3A4
Transporter inhibition: SLCO1B1, SLCO1B3, ABCG2
Enzyme inhibition: UGT1A1

Class:
Antiviral
DG03198  Anti-HCV agent
Metabolizing enzyme substrate
DG02918  CYP2C8 substrate
DG01633  CYP3A/CYP3A4 substrate
Metabolizing enzyme inhibitor
DG02852  CYP3A/CYP3A4 inhibitor
DG01522  CYP3A4 inhibitor
DG02887  UGT1A1 inhibitor
Transporter substrate
DG01665  ABCB1 substrate
DG01913  ABCG2 substrate
DG02856  SLCO1B1 substrate
DG02932  SLCO1B3 substrate
Transporter inhibitor
DG02862  ABCG2 inhibitor
DG02865  SLCO1B1 inhibitor
DG02907  SLCO1B3 inhibitor

Classification:
Anatomical Therapeutic Chemical (ATC) classification > J ANTIINFECTIVES FOR SYSTEMIC USE > J05 ANTIVIRALS FOR SYSTEMIC USE > J05A DIRECT ACTING ANTIVIRALS > J05AP Antivirals for treatment of HCV infections > J05AP52 Dasabuvir, ombitasvir, paritaprevir and ritonavir
USP drug classification > Antivirals > Anti-hepatitis C (HCV) Agents > Dasabuvir/ Ombitasvir/ Paritaprevir/ Ritonavir
Drug groups > Antiviral > DG03198  Anti-HCV agent
Drug groups > Metabolizing enzyme substrate > DG02918  CYP2C8 substrate
Drug groups > Metabolizing enzyme substrate > DG01633  CYP3A/CYP3A4 substrate
Drug groups > Metabolizing enzyme inhibitor > DG02852  CYP3A/CYP3A4 inhibitor > DG01522  CYP3A4 inhibitor
Drug groups > Metabolizing enzyme inhibitor > DG02887  UGT1A1 inhibitor
Drug groups > Transporter substrate > DG01665  ABCB1 substrate
Drug groups > Transporter substrate > DG01913  ABCG2 substrate
Drug groups > Transporter substrate > DG02856  SLCO1B1 substrate
Drug groups > Transporter substrate > DG02932  SLCO1B3 substrate
Drug groups > Transporter inhibitor > DG02862  ABCG2 inhibitor
Drug groups > Transporter inhibitor > DG02865  SLCO1B1 inhibitor
Drug groups > Transporter inhibitor > DG02907  SLCO1B3 inhibitor
Antimicrobials > Antivirals > Polyprotein cleavage inhibitor > HCV NS3/4A inhibitor
New drug approvals in the USA [br08319.html] > New molecular entities and new therapeutic biological products
New drug approvals in the USA, Europe and Japan [br08328.html] > Approval dates by FDA, EMA and PMDA
Drug metabolizing enzymes and transporters [br08309.html] > Drug metabolizing enzymes
Drug metabolizing enzymes and transporters [br08309.html] > Drug transporters
Pharmacogenomic biomarkers [br08341.html] > Polymorphisms and mutations affecting drug response

Comment:
Dasabuvir is an inhibitor of UGT1A1 and P-glycoprotein (P-gp). It is metabolized by CYP2C8 and it is a substrate for P-glycoprotein (P-gp).
Ombitasvir is an inhibitor of UGT1A1, and it is a substrate for P-glycoprotein (P-gp) and breast cancer resistance protein (BCRP).
Paritaprevir is an inhibitor of UGT1A1, and it is an inhibitor of the following transporters: OATP1B1 and OATP1B3. It is metabolized by CYP3A4 and it is a substrate for P-glycoprotein (P-gp).
Ritonavir is an inhibitor of CYP3A4 and P-glycoprotein (P-gp). It is metabolized by CYP3A and it is a substrate for P-glycoprotein (P-gp).
ATC code: J05AP52

Cross-references:
PubChem: 254741544
